Automatic matches of the figure's words to Homo sapiens gene names (unchecked): TRA, TRB, TRD, TRG

Caption: Simplified scheme of the canonical pMHC/TCR signaling pathway viewed as a linear relay system from TCR to transcription factors through proximal kinases, adapters, second messengers, and effector kinase pathways.
Paper: mTOR and Other Effector Kinase Signals that Impact T Cell Function and Activity. Darienne R. Myers, et al. Immunol Rev. ;291(1):134-153. PMC6697425, F1
Pathway figure: Proximal TCR Signaling, Adapters, and Secondary Messengers
